L-lysine biosynthesis via DAP pathway in Leptospira interrogans serogroup Icterohaemorrhagiae serovar copenhageni (strain Fiocruz L1-130)

Class: Amino-acid biosynthesis

Sub-pathway: (S)-tetrahydrodipicolinate from L-aspartate
Step 2 of 4: Aspartate-semialdehyde dehydrogenase, gene asd (LIC_20266), UniProt Q75FC8, EC 1.2.1.11
  L-aspartate 4-semialdehyde + phosphate + NADP(+) = 4-phospho-L-aspartate + NADPH + H(+) [RHEA:24284]
  Function: Catalyzes the NADPH-dependent formation of L-aspartate-semialdehyde (L-ASA) by the reductive dephosphorylation of L-aspartyl-4-phosphate.
  Evidence for the pathway: by sequence model
Step 3 of 4: 4-hydroxy-tetrahydrodipicolinate synthase, gene dapA (LIC_10842), UniProt Q72U22, EC 4.3.3.7
  L-aspartate 4-semialdehyde + pyruvate = (2S,4S)-4-hydroxy-2,3,4,5-tetrahydrodipicolinate + H2O + H(+) [RHEA:34171]
  Location: Cytoplasm
  Function: Catalyzes the condensation of (S)-aspartate-beta-semialdehyde [(S)-ASA] and pyruvate to 4-hydroxy-tetrahydrodipicolinate (HTPA).
  Evidence for the pathway: by sequence model
Step 4 of 4: 4-hydroxy-tetrahydrodipicolinate reductase, gene dapB (LIC_10843), UniProt Q72U21, EC 1.17.1.8
  (S)-2,3,4,5-tetrahydrodipicolinate + NAD(+) + H2O = (2S,4S)-4-hydroxy-2,3,4,5-tetrahydrodipicolinate + NADH + H(+) [RHEA:35323]
  (S)-2,3,4,5-tetrahydrodipicolinate + NADP(+) + H2O = (2S,4S)-4-hydroxy-2,3,4,5-tetrahydrodipicolinate + NADPH + H(+) [RHEA:35331]
  Location: Cytoplasm
  Function: Catalyzes the conversion of 4-hydroxy-tetrahydrodipicolinate (HTPA) to tetrahydrodipicolinate.
  Evidence for the pathway: by sequence model

Sub-pathway: LL-2,6-diaminopimelate from (S)-tetrahydrodipicolinate (aminotransferase route)
Step 1 of 1: LL-diaminopimelate aminotransferase, gene dapL (LIC_12841), UniProt Q72NJ3, EC 2.6.1.83
  (2S,6S)-2,6-diaminopimelate + 2-oxoglutarate = (S)-2,3,4,5-tetrahydrodipicolinate + L-glutamate + H2O + H(+) [RHEA:23988] PMID:18310350
  Cofactors: pyridoxal 5'-phosphate
  Function: Involved in the synthesis of meso-diaminopimelate (m-DAP or DL-DAP), required for both lysine and peptidoglycan biosynthesis. Catalyzes the direct conversion of tetrahydrodipicolinate to LL-diaminopimelate. Is also able to catalyze the reverse reaction in vitro, i.e. the transamination of LL-diaminopimelate with 2-oxoglutarate to produce tetrahydrodipicolinate and glutamate. Cannot use m-DAP, lysine or ornithine as the amino-group donor, when using 2-oxoglutarate as the amino-group acceptor. Cannot use pyruvate, indole 3-pyruvate, oxaloacetate or phenyl pyruvate as the amino-group acceptor, when using LL-DAP as the amino-group donor.
  Evidence for the pathway: experimental (PMID:18310350)

Sub-pathway: DL-2,6-diaminopimelate from LL-2,6-diaminopimelate
Step 1 of 1: Diaminopimelate epimerase, gene dapF (LIC_10074), UniProt Q72W63, EC 5.1.1.7
  (2S,6S)-2,6-diaminopimelate = meso-2,6-diaminopimelate [RHEA:15393]
  Location: Cytoplasm
  Evidence for the pathway: by sequence model
